ITCH: innate immunity interactions
Curated in InnateDB. Organism: Homo sapiens.

ARRB1 interacts with ITCH (physical association). coimmunoprecipitation, epithelial cell, embryonic kidney cell line, PMID 17947233; affinity chromatography technology, PMID 18544533
Complex of 19 interactors (physical association). anti tag coimmunoprecipitation, epithelial cell, embryonic kidney cell line, PMID 21903422
Complex of 3 interactors (physical association). anti tag coimmunoprecipitation, embryonic kidney cell line, PMID 19881509
Complex of 3 interactors (physical association). coimmunoprecipitation, kidney cell line, PMID 17038327; pull down, kidney cell line, PMID 17038327
Complex of 3 interactors (ubiquitination reaction; ITCH as enzyme, ITCH as enzyme target, UBE2L3 as enzyme). enzymatic study, PMID 17038327; enzymatic study, PMID 17592138
Complex of 3 interactors (ubiquitination reaction; ITCH as enzyme, MAVS as enzyme target, UBE2D3 as enzyme). enzymatic study, PMID 19881509
ERBB4 interacts with ITCH (physical association). two hybrid, PMID 17463226; solid phase assay, PMID 17463226; pull down, kidney cell line, PMID 17463226; anti tag coimmunoprecipitation, kidney cell line, PMID 17463226; anti tag coimmunoprecipitation, PMID 18334649; affinity chromatography technology, PMID 17463226; affinity chromatography technology, PMID 18334649
ITCH interacts with ELAVL1 (physical association; ITCH rna). anti bait coimmunoprecipitation, epithelial cell, cervical cancer cell line, PMID 19322201
ITCH interacts with RIPK1 (physical association). coimmunoprecipitation, kidney cell line, PMID 18246070; affinity chromatography technology, PMID 19131965
ITCH interacts with SMAD7 (physical association). coimmunoprecipitation, kidney cell line, PMID 15946939; anti tag coimmunoprecipitation, kidney cell line, PMID 15946939; affinity chromatography technology, PMID 15946939; affinity chromatography technology, PMID 22773947
ITCH interacts with Smad7 (physical association). two hybrid, PMID 15946939; anti tag coimmunoprecipitation, kidney cell line, PMID 15946939
ITCH interacts with TAX1BP1 (physical association). anti tag coimmunoprecipitation, kidney cell line, PMID 18246070; affinity chromatography technology, PMID 18246070
MLANA interacts with ITCH (physical association). coimmunoprecipitation, melanoma cell line, PMID 15703212; affinity chromatography technology, PMID 15703212
N4BP1 interacts with ITCH (physical association). anti tag coimmunoprecipitation, epithelial cell, colorectal cancer cell line, PMID 17592138; pull down, PMID 17592138; affinity chromatography technology, PMID 17592138
NEDD4 interacts with ITCH (physical association). coimmunoprecipitation, melanoma cell line, PMID 15703212; pull down, kidney cell line, PMID 15703212
NFE2 interacts with ITCH (physical association). two hybrid, PMID 11318614; far western blotting, PMID 11318614; affinity chromatography technology, PMID 18718448
PCBP2 interacts with ITCH (physical association). anti tag coimmunoprecipitation, embryonic kidney cell line, PMID 19881509; affinity chromatography technology, PMID 19881509
SMAD6 interacts with ITCH (physical association). anti tag coimmunoprecipitation, kidney cell line, PMID 15946939; affinity chromatography technology, PMID 24850914
TP73 interacts with ITCH (physical association). anti bait coimmunoprecipitation, PMID 15678106; pull down, PMID 17592138; affinity chromatography technology, PMID 17110958; affinity chromatography technology, PMID 15678106
USP9X interacts with ITCH (physical association; ITCH as enzyme, USP9X as enzyme target). coimmunoprecipitation, kidney cell line, PMID 17038327; affinity chromatography technology, PMID 17038327; affinity chromatography technology, PMID 19341794